Norepinephrine bitartrate (USP)
KEGG drug D05206
Also called: Levophed (TN)

Properties
* Formula: C8H11NO3. C4H6O6. H2O
* Exact mass: 337.1009
* Mol weight: 337.28

Efficacy
* Antihypotensive, Vasoconstrictor, Adrenergic receptor agonist

Diseases
* Myocardial infarction

Targets
* ADRA1
* ADRA2
* ADRB

Pathways of the targets
* Calcium signaling pathway (hsa04020)
* Neuroactive ligand-receptor interaction (hsa04080)
* Adrenergic signaling in cardiomyocytes (hsa04261)
* Vascular smooth muscle contraction (hsa04270)

Metabolism
* Enzyme: COMT, MAO

Class
* Cardiovascular agent
* DG01703  Cardiotonic
* DG01699  Catecholamine cardiotonic
* DG01456  Adrenergic receptor agonist
* DG01951  Catecholamine adrenergic receptor agonist
* Metabolizing enzyme substrate
* DG01592  COMT substrate
* DG02917  MAO substrate

Products
* NOREPINEPHRINE BITARTRATE (Amneal Pharmaceuticals LLC), NOREPINEPHRINE BITARTRATE (BE Pharmaceuticals), NOREPINEPHRINE BITARTRATE (BIOCON PHARMA), NOREPINEPHRINE BITARTRATE (Baxter Healthcare Company), NOREPINEPHRINE BITARTRATE (Baxter Healthcare Corporation), NOREPINEPHRINE BITARTRATE (Breckenridge Pharmaceutical), NOREPINEPHRINE BITARTRATE (Camber Pharmaceuticals), NOREPINEPHRINE BITARTRATE (Caplin Steriles Limited), NOREPINEPHRINE BITARTRATE (Civica), NOREPINEPHRINE BITARTRATE (Fresenius Kabi USA), NOREPINEPHRINE BITARTRATE (Fresenius Kabi USA), NOREPINEPHRINE BITARTRATE (Gland Pharma Limited), NOREPINEPHRINE BITARTRATE (HF Acquisition Co LLC), NOREPINEPHRINE BITARTRATE (Hikma Pharmaceuticals USA), NOREPINEPHRINE BITARTRATE (Meitheal Pharmaceuticals), NOREPINEPHRINE BITARTRATE (Mylan Institutional LLC), NOREPINEPHRINE BITARTRATE (Mylan Institutional LLC), NOREPINEPHRINE BITARTRATE (NorthStar Rx LLC), NOREPINEPHRINE BITARTRATE (Rising Pharma Holdings), NOREPINEPHRINE BITARTRATE (Sagent Pharmaceuticals), NOREPINEPHRINE BITARTRATE (Sandoz), NOREPINEPHRINE BITARTRATE (Sun Pharmaceutical Industries)

Classification
* Anatomical Therapeutic Chemical (ATC) classification > C CARDIOVASCULAR SYSTEM > C01 CARDIAC THERAPY > C01C CARDIAC STIMULANTS EXCL. CARDIAC GLYCOSIDES > C01CA Adrenergic and dopaminergic agents > C01CA03 Norepinephrine
* Drug groups > Cardiovascular agent > DG01703  Cardiotonic > DG01699  Catecholamine cardiotonic > DG00212  Norepinephrine
* Drug groups > Cardiovascular agent > DG01456  Adrenergic receptor agonist > DG00212  Norepinephrine
* Drug groups > Cardiovascular agent > DG01951  Catecholamine adrenergic receptor agonist > DG00212  Norepinephrine
* Drug groups > Metabolizing enzyme substrate > DG01592  COMT substrate > DG00212  Norepinephrine
* Drug groups > Metabolizing enzyme substrate > DG02917  MAO substrate > DG00212  Norepinephrine
* Target-based classification of drugs > G Protein-coupled receptors > Rhodopsin family > Adrenaline > ADRA1
* Target-based classification of drugs > G Protein-coupled receptors > Rhodopsin family > Adrenaline > ADRA2
* Target-based classification of drugs > G Protein-coupled receptors > Rhodopsin family > Adrenaline > ADRB
* Drug metabolizing enzymes and transporters [br08309.html] > Drug metabolizing enzymes

Comment
* Catecholamine derivative
* ATC code: C01CA03
* Chemical structure group: DG00212
* Product (DG00212): D00076<JP> D05206<US>

Cross-references
* CAS: 69815-49-2
* PubChem: 47206925
* LigandBox: D05206
